Pathway figure: Pathways involved in sensing and responding to double-stranded RNA and other pathogen-associated molecular patterns were suppressed by SMD
Paper: Sodium Methyldithiocarbamate Exerts Broad Inhibition of Cellular Signaling and Expression of Effector Molecules of Inflammation. Xiaomin Deng, et al. Toxicol Sci. 2013 Dec;136(2):430-442. PMC3858190, F4
Text mining of the figure suggests these Homo sapiens genes: FADD, MAVS, JUN, CD40, IL4, LTA

Caption: The pathways involved in sensing and responding to double-stranded RNA and other pathogen-associated molecular patterns were suppressed by SMD. Green symbols indicate genes the expression of which decreased in response to SMD. Interestingly, IFN-β was upregulated (indicated by red or pink color). The basis for this is not clear, but IFN-related genes were predominantly downgulated by SMD (). The following fold changes were observed comparing the LPS and the LPS + SMD at 300mg/kg groups: IFN-α2, −5.6-fold; IFN-α4, +6.4-fold; IFN-α5, no change; IFN-α9, −8.0-fold; IFN-β, +12.6-fold; IRF-3, −2.3-fold; IRF-7, −13-fold; STAT1, −8.8-fold; NF-κB (p50), −4.2-fold; IL-10, +2.2-fold; IL-6, +6.9-fold; IL-12 (p40), −2.2-fold; ISG-15, −5.4-fold; CD40, −3.6-fold; Lymphotoxin-alpha (LTA), no change. This diagram was produced by Ingenuity Pathway Analysis software. Abbreviations: IFN, interferon; IL, interleukin; IRF, interferon regulatory factor; LPS, lipopolysaccharide; SMD, sodium methyldithiocarbamate.
